A biochemical reaction

[Equation]
L-Arginine + Oxygen + NADPH + H+ <=> N(omega)-Hydroxyarginine + NADP+ + H2O

[Compounds]
  H2O (C00001, H2O)
  NADPH (C00005, C21H30N7O17P3)
  NADP+ (C00006, C21H29N7O17P3)
  Oxygen (C00007, O2)
  L-Arginine (C00062, C6H14N4O2)
  H+ (C00080, H)
  N(omega)-Hydroxyarginine (C05933, C6H14N4O3)

[Substrate-product pairs]
  NADPH / NADP+ (RC00001)
  L-Arginine / N(omega)-Hydroxyarginine (RC00330)

[Pathways]
  Arginine and proline metabolism (map00330)
  Metabolic pathways (map01100)

This reaction is L-arginine,NADPH:oxygen oxidoreductase (N-(omega)-hydroxyarginine-forming).
KEGG reaction R00558

[Enzymes]
  nitric-oxide synthase (NADPH) (EC 1.14.13.39)

[Orthologs]
  nitric-oxide synthase, brain (NOS1, K13240): human NOS1
  nitric-oxide synthase, inducible (NOS2, K13241): human NOS2
  nitric-oxide synthase, endothelial (NOS3, K13242): human NOS3
  nitric oxide-associated protein 1, plant (NOA1, K13427): Arabidopsis NOA1

[Comment]
  the former part of multi-step reaction (see R00557, R00558+R00111)
  subsequently R00111
  NADH (see R10107)

[Cross-references]
  RHEA: 24663
